# NAD(P)+ transhydrogenase (ferredoxin)
EC 1.6.1.4
Class: Oxidoreductases > Acting on NADH or NADPH > With NAD+ or NADP+ as acceptor
Systematic name: NADH:NADP+, ferredoxin oxidoreductase
Also called: NADH-dependent reduced ferredoxin:NADP+ oxidoreductase; Nfn; nfnAB (gene names)

Reaction
- NADH + H+ + 2 NADP+ + 2 reduced ferredoxin [iron-sulfur] cluster = NAD+ + 2 NADPH + 2 oxidized ferredoxin [iron-sulfur] cluster

Substrates
- NADH; H+; NADP+; reduced ferredoxin [iron-sulfur] cluster

Products
- NAD+; NADPH; oxidized ferredoxin [iron-sulfur] cluster

Comment
- The iron-sulfur flavoprotein complex, originally isolated from the bacterium Clostridium kluyveri, couples the exergonic reduction of NADP+ with reduced ferredoxin and the endergonic reduction of NADP+ with NADH.

History
- EC 1.6.1.4 created 2015

References
- Wang S et al. NADP+ reduction with reduced ferredoxin and NADP+ reduction with NADH are coupled via an electron-bifurcating enzyme complex in Clostridium kluyveri. J Bacteriol 192:5115-23 (2010) PMID:20675474
- Demmer JK et al. Insights into Flavin-based Electron Bifurcation via the NADH-dependent Reduced Ferredoxin:NADP Oxidoreductase Structure. J Biol Chem 290:21985-95 (2015) PMID:26139605
- Lubner CE et al. Mechanistic insights into energy conservation by flavin-based electron bifurcation. Nat Chem Biol 13:655-659 (2017) PMID:28394885
